2-hydroxyastaxanthin (cpd32981) in ModelSEED biochemistry

formula C40H52O5, charge 0, mass 612.848; SMILES CC1=C(/C=C/C(C)=C/C=C/C(C)=C/C=C/C=C(C)/C=C/C=C(C)/C=C/C2=C(C)C(=O)[C@@H](O)[C@H](O)C2(C)C)C(C)(C)C[C@H](O)C1=O; InChIKey FHWKCLRYHASIMG-JXBZEQIMSA-N

MetaCyc CPD-17665

Formed in:
- NADH + O2 + H+ + 3,3'-dihydroxy-4,4'-diketo-beta,beta-carotene => H2O + NAD + 2-hydroxyastaxanthin (rxn45362)
Consumed in:
- NADH + O2 + H+ + 2-hydroxyastaxanthin => H2O + NAD + 2,2'-dihydroxyastaxanthin (rxn43256)